Sec-independent protein translocase protein TatE (tatE, b0627, UniProt P0A843)

Organism: Escherichia coli K-12 MG1655
General function: protein transport by the Tat complex
Specific function: Part of the twin-arginine translocation (Tat) system that transports large folded proteins containing a characteristic twin-arginine motif in their signal peptide across membranes. TatE shares overlapping functions with TatA.

Gene Ontology:
Function: integral component of plasma membrane; protein secretion; protein transmembrane transporter activity; protein transport by the Tat complex; protein transporter activity; TAT protein transport complex